Rifampin
Rattus norvegicus, Comparative Toxicogenomics Database, MeSH D012293

Rifampin results in increased expression of protein:
- Cxcl1, Il6, Lep, Vegfa (PMID 25051504)
- Atf4, Hspa5 (PMID 24638036)
- Gpt (PMID 35544702)
- Sumo1 (PMID 28132806)

Rifampin results in increased expression of mRNA:
- Cyp1a1, Cyp2a1, Nr1i3 (PMID 19118567)
- Cyp3a2 (PMID 22159698)
- Cyp3a23-3a1 (PMID 19041297)
- CYP3A4 (PMID 31870919)
- Tmprss2 (PMID 32808185)

Rifampin results in decreased expression of protein:
- Ccl5, Il1b (PMID 25051504)
- Nfe2l2, Slc10a1 (PMID 33307820)
- Abcb11 (PMID 35544702)

Rifampin results in decreased expression of mRNA:
- Ccl2, Il1b (PMID 25051504)
- Abcb11 (PMID 12135489)
- Nfe2l2 (PMID 33307820)

Rifampin affects the expression of protein:
- Cxcl10, Il10 (PMID 25051504)

Rifampin results in increased phosphorylation of protein:
- Eif2ak3, Eif2s1 (PMID 24638036)

Rifampin results in decreased activity of protein:
- Slco1a4 (PMID 11883641)
- SLCO1B1 (PMID 32259555)

Rifampin metabolite results in decreased activity of protein:
- Abcb1a (PMID 23685082)

Rifampin affects the expression of mRNA:
- Mbp (PMID 22954530)

Rifampin results in increased activity of protein:
- Nr1i2 (PMID 17003103)

Rifampin results in increased localization of protein:
- Nr1i2 (PMID 22159698)

Rifampin results in increased sumoylation of protein:
- Snca (PMID 28132806)

Interactions in context:
- tanshinone inhibits the reaction [Rifampin results in decreased expression of ABCB11 mRNA] (PMID 35544702)
- tanshinone inhibits the reaction [Rifampin results in decreased expression of ABCB11 protein] (PMID 35544702)
- [Rifampin metabolite results in decreased activity of ABCB1A protein] which results in decreased abundance of Adenosine Triphosphate (PMID 23685082)
- [Isoniazid co-treated with Rifampin co-treated with Pyrazinamide co-treated with Ethambutol] affects the expression of ABCC2 protein (PMID 35835356)
- [Isoniazid co-treated with Rifampin co-treated with Pyrazinamide co-treated with Ethambutol] results in increased expression of ACSL4 protein (PMID 36878459)
- ATF4 mutant form inhibits the reaction [Rifampin results in increased expression of HSPA5 protein] (PMID 24638036)
- [Isoniazid co-treated with Rifampin co-treated with Pyrazinamide co-treated with Ethambutol] results in increased expression of CASP3 (PMID 35835356)
- [Isoniazid co-treated with Rifampin co-treated with Pyrazinamide co-treated with Ethambutol] results in decreased expression of CAT protein (PMID 36878459)
- Rifampin inhibits the reaction [Tetrachlorodibenzodioxin results in increased activity of CYP1A1 protein] (PMID 18493746)
- Rifampin inhibits the reaction [Tetrachlorodibenzodioxin results in increased activity of CYP1A2 protein] (PMID 18493746)
- [Isoniazid co-treated with Rifampin co-treated with Ethambutol co-treated with Pyrazinamide] results in increased expression of CYP2C23 mRNA (PMID 27919644)
- [Methionine co-treated with Thiamine co-treated with Niacinamide co-treated with alpha-Tocopherol co-treated with Zinc] inhibits the reaction [[Isoniazid co-treated with Rifampin co-treated with Ethambutol co-treated with Pyrazinamide] results in increased expression of CYP2C23 mRNA] (PMID 27919644)
- [Isoniazid co-treated with Rifampin co-treated with Ethambutol co-treated with Pyrazinamide] results in increased activity of CYP2E1 protein (PMID 27919644)
- [Isoniazid co-treated with Rifampin co-treated with Ethambutol co-treated with Pyrazinamide] results in increased expression of CYP2E1 mRNA (PMID 27919644)
- [Methionine co-treated with Thiamine co-treated with Niacinamide co-treated with alpha-Tocopherol co-treated with Zinc] inhibits the reaction [[Isoniazid co-treated with Rifampin co-treated with Ethambutol co-treated with Pyrazinamide] results in increased activity of CYP2E1 protein] (PMID 27919644)
- [Methionine co-treated with Thiamine co-treated with Niacinamide co-treated with alpha-Tocopherol co-treated with Zinc] inhibits the reaction [[Isoniazid co-treated with Rifampin co-treated with Ethambutol co-treated with Pyrazinamide] results in increased expression of CYP2E1 mRNA] (PMID 27919644)
- Methionine inhibits the reaction [[Isoniazid co-treated with Rifampin co-treated with Ethambutol co-treated with Pyrazinamide] results in increased activity of CYP2E1 protein] (PMID 27919644)
- Methionine inhibits the reaction [[Isoniazid co-treated with Rifampin co-treated with Ethambutol co-treated with Pyrazinamide] results in increased expression of CYP2E1 mRNA] (PMID 27919644)
- Rifampin inhibits the reaction [Isoniazid results in increased expression of CYP2E1 protein] (PMID 15132840)
- arsenite inhibits the reaction [Rifampin results in increased expression of and results in increased activity of CYP3A2 protein] (PMID 22159698)
- arsenite inhibits the reaction [Rifampin results in increased expression of CYP3A2 mRNA] (PMID 22159698)
- [Isoniazid co-treated with Rifampin co-treated with Ethambutol co-treated with Pyrazinamide] results in increased expression of CYP3A2 mRNA (PMID 27919644)
- [Methionine co-treated with Thiamine co-treated with Niacinamide co-treated with alpha-Tocopherol co-treated with Zinc] inhibits the reaction [[Isoniazid co-treated with Rifampin co-treated with Ethambutol co-treated with Pyrazinamide] results in increased expression of CYP3A2 mRNA] (PMID 27919644)
- Methionine inhibits the reaction [[Isoniazid co-treated with Rifampin co-treated with Ethambutol co-treated with Pyrazinamide] results in increased expression of CYP3A2 mRNA] (PMID 27919644)
- Rifampin results in increased expression of and results in increased activity of CYP3A2 protein (PMID 22159698)
- arsenite inhibits the reaction [Rifampin results in increased expression of and results in increased activity of CYP3A23-3A1 protein] (PMID 22159698)
- arsenite inhibits the reaction [Rifampin results in increased expression of CYP3A23-3A1 mRNA] (PMID 22159698)
- [Rifampin co-treated with NR1I2 protein] results in increased expression of CYP3A23-3A1 mRNA (PMID 22310326)
- Rifampin promotes the reaction [[NR1I2 protein co-treated with RXRA protein] binds to CYP3A23-3A1 promoter] (PMID 12370413)
- Rifampin results in increased expression of and results in increased activity of CYP3A23-3A1 protein (PMID 22159698)
- sodium arsenite inhibits the reaction [[Rifampin co-treated with NR1I2 protein] results in increased expression of CYP3A23-3A1 mRNA] (PMID 22310326)
- [Isoniazid co-treated with Rifampin co-treated with Pyrazinamide co-treated with Ethambutol] results in decreased expression of CYP7A1 protein (PMID 35835356)
- HIF1A protein affects the reaction [[Isoniazid co-treated with Rifampin co-treated with Pyrazinamide co-treated with Ethambutol] results in increased expression of GPT protein] (PMID 36878459)
- [Isoniazid co-treated with Rifampin co-treated with Pyrazinamide co-treated with Ethambutol] results in decreased expression of GPT protein (PMID 35835356)
- [Isoniazid co-treated with Rifampin co-treated with Pyrazinamide co-treated with Ethambutol] results in increased expression of GPT protein (PMID 36878459)
- HIF1A protein affects the reaction [[Isoniazid co-treated with Rifampin co-treated with Pyrazinamide co-treated with Ethambutol] results in decreased expression of GPX4 protein] (PMID 36878459)
- [Isoniazid co-treated with Rifampin co-treated with Pyrazinamide co-treated with Ethambutol] results in decreased expression of GPX4 mRNA (PMID 36878459)
- [Isoniazid co-treated with Rifampin co-treated with Pyrazinamide co-treated with Ethambutol] results in decreased expression of GPX4 protein (PMID 36878459)
- HIF1A protein affects the reaction [[Isoniazid co-treated with Rifampin co-treated with Pyrazinamide co-treated with Ethambutol] results in decreased expression of SLC7A11 protein] (PMID 36878459)
- [Isoniazid co-treated with Rifampin co-treated with Pyrazinamide co-treated with Ethambutol] results in decreased expression of HIF1A mRNA (PMID 36878459)
- [Isoniazid co-treated with Rifampin co-treated with Pyrazinamide co-treated with Ethambutol] results in decreased expression of HIF1A protein (PMID 36878459)
- [arsenite co-treated with Rifampin] results in increased expression of HMOX1 mRNA (PMID 22159698)
- Rifampin inhibits the reaction [Trinitrobenzenesulfonic Acid results in increased activity of MPO protein] (PMID 24101390)
- [tanshinone co-treated with Rifampin] results in increased expression of NFE2L2 mRNA (PMID 33307820)
- tanshinone inhibits the reaction [Rifampin results in decreased expression of NFE2L2 mRNA] (PMID 33307820)
- tanshinone inhibits the reaction [Rifampin results in decreased expression of NFE2L2 protein] (PMID 33307820)
- [Isoniazid co-treated with Rifampin co-treated with Pyrazinamide co-treated with Ethambutol] affects the expression of NR1H4 (PMID 35835356)
- arsenite inhibits the reaction [Rifampin results in increased localization of NR1I2 protein] (PMID 22159698)
- Rifampin promotes the reaction [[NR1I2 protein co-treated with RXRA protein] binds to SULT2A1 promoter] (PMID 12370413)
- [Rifampin promotes the reaction [[NR1I2 protein co-treated with RXRA protein] binds to SULT2A1 promoter]] which results in increased expression of SULT2A1 mRNA (PMID 12370413)
- [tanshinone co-treated with Rifampin] results in increased expression of SLC10A1 mRNA (PMID 33307820)
- [tanshinone co-treated with Rifampin] results in increased expression of SLC10A1 protein (PMID 33307820)
- tanshinone inhibits the reaction [Rifampin results in decreased expression of SLC10A1 protein] (PMID 33307820)
- [Isoniazid co-treated with Rifampin co-treated with Pyrazinamide co-treated with Ethambutol] results in decreased expression of SLC7A11 mRNA (PMID 36878459)
- [Isoniazid co-treated with Rifampin co-treated with Pyrazinamide co-treated with Ethambutol] results in decreased expression of SLC7A11 protein (PMID 36878459)
- Rifampin inhibits the reaction [SLCO1A4 protein results in increased uptake of Digoxin] (PMID 11883641)
- [Rifampin results in decreased activity of SLCO1B1 protein] which results in decreased uptake of Methotrexate (PMID 32259555)
- Rifampin inhibits the reaction [1-Methyl-4-phenylpyridinium results in increased expression of SNCA protein modified form] (PMID 17280646)
- UBE2I affects the reaction [Rifampin results in increased sumoylation of SNCA protein] (PMID 28132806)

Effects on cell and tissue processes:
- Rifampin inhibits the reaction [1-Methyl-4-phenylpyridinium results in increased apoptotic process], in PC12 Cells (PMID 17280646)
- [Rifampin metabolite results in decreased activity of ABCB1A protein] which affects ATP metabolic process, in Blood-Brain Barrier, Cell Line (PMID 23685082)
- [Isoniazid co-treated with Rifampin co-treated with Pyrazinamide co-treated with Ethambutol] affects bile acid metabolic process, in Liver (PMID 35835356)
- [Isoniazid co-treated with Rifampin co-treated with Pyrazinamide co-treated with Ethambutol] affects bile acid metabolic process, in Serum (PMID 35835356)
- [[Isoniazid co-treated with Rifampin co-treated with Pyrazinamide co-treated with Ethambutol] affects bile acid metabolic process] which affects the abundance of Bile Acids and Salts, in Liver (PMID 35835356)
- [[Isoniazid co-treated with Rifampin co-treated with Pyrazinamide co-treated with Ethambutol] affects bile acid metabolic process] which affects the abundance of Bile Acids and Salts, in Serum (PMID 35835356)
- Rifampin affects bile acid metabolic process, in Serum (PMID 35544702)
- Rifampin affects bile acid metabolic process, in Bile Ducts (PMID 35544702)
- Rifampin affects bile acid metabolic process, in Bile Canaliculi (PMID 35544702)
- [Rifampin affects bile acid metabolic process] which affects the abundance of Bile Acids and Salts, in Serum (PMID 35544702)
- [Rifampin affects bile acid metabolic process] which affects the abundance of Bile Acids and Salts, in Bile Ducts (PMID 35544702)
- [Rifampin affects bile acid metabolic process] which affects the abundance of Bile Acids and Salts, in Bile Canaliculi (PMID 35544702)
- [[Rifampin affects bile acid metabolic process] which affects the abundance of Bile Acids and Salts] which results in decreased abundance of Taurocholic Acid, in Bile Ducts (PMID 35544702)
- [[Rifampin affects bile acid metabolic process] which affects the abundance of Bile Acids and Salts] which results in decreased abundance of Taurocholic Acid, in Bile Canaliculi (PMID 35544702)
- tanshinone inhibits the reaction [[[Rifampin affects bile acid metabolic process] which affects the abundance of Bile Acids and Salts] which results in decreased abundance of Taurocholic Acid], in Bile Ducts (PMID 35544702)
- tanshinone inhibits the reaction [[[Rifampin affects bile acid metabolic process] which affects the abundance of Bile Acids and Salts] which results in decreased abundance of Taurocholic Acid], in Bile Canaliculi (PMID 35544702)
- HSPA5 mutant form inhibits the reaction [Rifampin inhibits the reaction [Rotenone results in decreased cell population proliferation]], in PC12 Cells (PMID 24638036)
- Rifampin inhibits the reaction [Rotenone results in decreased cell population proliferation], in PC12 Cells (PMID 24638036)
- ferrostatin-1 inhibits the reaction [[Isoniazid co-treated with Rifampin co-treated with Pyrazinamide co-treated with Ethambutol] results in decreased cellular metabolic process], in Hepatocytes, Cell Line (PMID 36878459)
- [Isoniazid co-treated with Rifampin co-treated with Pyrazinamide co-treated with Ethambutol] results in decreased cellular metabolic process, in Hepatocytes, Cell Line (PMID 36878459)
- [Isoniazid co-treated with Rifampin co-treated with Ethambutol co-treated with Pyrazinamide] results in increased cellular response to DNA damage stimulus, in Testis, Cell Nucleus (PMID 27919644)
- Methionine affects the reaction [[Isoniazid co-treated with Rifampin co-treated with Ethambutol co-treated with Pyrazinamide] results in increased cellular response to DNA damage stimulus], in Testis, Cell Nucleus (PMID 27919644)
- [Methionine co-treated with Thiamine co-treated with Niacinamide co-treated with alpha-Tocopherol co-treated with Zinc] inhibits the reaction [[Isoniazid co-treated with Rifampin co-treated with Ethambutol co-treated with Pyrazinamide] results in increased cellular response to DNA damage stimulus], in Testis, Cell Nucleus (PMID 27919644)
- Rifampin inhibits the reaction [Rotenone results in increased cellular response to rotenone], in PC12 Cells (PMID 28132806)
- Rifampin affects detection of oxidative stress, in Liver (PMID 24486436)
- [Isoniazid co-treated with Rifampin co-treated with Ethambutol co-treated with Pyrazinamide] results in decreased glutathione biosynthetic process, in Testis (PMID 27919644)
- [Methionine co-treated with Thiamine co-treated with Niacinamide co-treated with alpha-Tocopherol co-treated with Zinc] inhibits the reaction [[Isoniazid co-treated with Rifampin co-treated with Ethambutol co-treated with Pyrazinamide] results in decreased glutathione biosynthetic process], in Testis (PMID 27919644)
- Methionine inhibits the reaction [[Isoniazid co-treated with Rifampin co-treated with Ethambutol co-treated with Pyrazinamide] results in decreased glutathione biosynthetic process], in Testis (PMID 27919644)
- Rifampin inhibits the reaction [Trinitrobenzenesulfonic Acid results in decreased glutathione biosynthetic process], in Colon (PMID 24101390)
- Rifampin inhibits the reaction [Trinitrobenzenesulfonic Acid results in decreased glutathione biosynthetic process], in Ileum (PMID 24101390)
- erastin promotes the reaction [[[Isoniazid co-treated with Rifampin co-treated with Pyrazinamide co-treated with Ethambutol] affects glutathione metabolic process] which results in decreased abundance of Glutathione], in Hepatocytes, Cell Line (PMID 36878459)
- ferrostatin-1 inhibits the reaction [[[Isoniazid co-treated with Rifampin co-treated with Pyrazinamide co-treated with Ethambutol] affects glutathione metabolic process] which results in decreased abundance of Glutathione], in Hepatocytes, Cell Line (PMID 36878459)
- HIF1A protein affects the reaction [[[Isoniazid co-treated with Rifampin co-treated with Pyrazinamide co-treated with Ethambutol] affects glutathione metabolic process] which results in decreased abundance of Glutathione], in Hepatocytes, Cell Line (PMID 36878459)
- [Isoniazid co-treated with Rifampin co-treated with Pyrazinamide co-treated with Ethambutol] affects glutathione metabolic process, in Liver (PMID 36878459)
- [Isoniazid co-treated with Rifampin co-treated with Pyrazinamide co-treated with Ethambutol] affects glutathione metabolic process, in Hepatocytes, Cell Line (PMID 36878459)
- [[Isoniazid co-treated with Rifampin co-treated with Pyrazinamide co-treated with Ethambutol] affects glutathione metabolic process] which results in decreased abundance of Glutathione, in Liver (PMID 36878459)
- [[Isoniazid co-treated with Rifampin co-treated with Pyrazinamide co-treated with Ethambutol] affects glutathione metabolic process] which results in decreased abundance of Glutathione, in Hepatocytes, Cell Line (PMID 36878459)
- Rifampin affects import into cell, in Hepatocytes, Cells, Cultured (PMID 33307820)
- [Rifampin affects import into cell] which results in decreased uptake of Taurocholic Acid, in Hepatocytes, Cells, Cultured (PMID 33307820)
- tanshinone inhibits the reaction [[Rifampin affects import into cell] which results in decreased uptake of Taurocholic Acid], in Hepatocytes, Cells, Cultured (PMID 33307820)
- [Isoniazid co-treated with Rifampin co-treated with Pyrazinamide co-treated with Ethambutol] affects iron ion homeostasis, in Liver (PMID 36878459)
- [Isoniazid co-treated with Rifampin co-treated with Pyrazinamide co-treated with Ethambutol] affects iron ion homeostasis, in Hepatocytes, Cell Line (PMID 36878459)
- [[Isoniazid co-treated with Rifampin co-treated with Pyrazinamide co-treated with Ethambutol] affects iron ion homeostasis] which results in increased abundance of Iron, in Liver (PMID 36878459)
- [[Isoniazid co-treated with Rifampin co-treated with Pyrazinamide co-treated with Ethambutol] affects iron ion homeostasis] which results in increased abundance of Iron, in Hepatocytes, Cell Line (PMID 36878459)
- Rifampin results in increased leukocyte migration involved in inflammatory response, in Liver (PMID 35544702)
- tanshinone inhibits the reaction [Rifampin results in increased leukocyte migration involved in inflammatory response], in Liver (PMID 35544702)
- [Isoniazid co-treated with Rifampin co-treated with Ethambutol co-treated with Pyrazinamide] results in increased lipid catabolic process, in Testis (PMID 27919644)
- [Methionine co-treated with Thiamine co-treated with Niacinamide co-treated with alpha-Tocopherol co-treated with Zinc] inhibits the reaction [[Isoniazid co-treated with Rifampin co-treated with Ethambutol co-treated with Pyrazinamide] results in increased lipid catabolic process], in Testis (PMID 27919644)
- Methionine inhibits the reaction [[Isoniazid co-treated with Rifampin co-treated with Ethambutol co-treated with Pyrazinamide] results in increased lipid catabolic process], in Testis (PMID 27919644)
- [Isoniazid co-treated with Rifampin co-treated with Pyrazinamide co-treated with Ethambutol] results in increased lipid droplet formation, in Liver (PMID 35835356, 36878459)
- erastin promotes the reaction [[[Isoniazid co-treated with Rifampin co-treated with Pyrazinamide co-treated with Ethambutol] results in increased lipid oxidation] which results in increased abundance of Malondialdehyde], in Hepatocytes, Cell Line (PMID 36878459)
- ferrostatin-1 inhibits the reaction [[[Isoniazid co-treated with Rifampin co-treated with Pyrazinamide co-treated with Ethambutol] results in increased lipid oxidation] which results in increased abundance of Malondialdehyde], in Hepatocytes, Cell Line (PMID 36878459)
- HIF1A protein affects the reaction [[[Isoniazid co-treated with Rifampin co-treated with Pyrazinamide co-treated with Ethambutol] results in increased lipid oxidation] which results in increased abundance of Malondialdehyde], in Hepatocytes, Cell Line (PMID 36878459)
- [Isoniazid co-treated with Rifampin co-treated with Pyrazinamide co-treated with Ethambutol] results in increased lipid oxidation, in Liver (PMID 36878459)
- [Isoniazid co-treated with Rifampin co-treated with Pyrazinamide co-treated with Ethambutol] results in increased lipid oxidation, in Hepatocytes, Cell Line (PMID 36878459)
- [[Isoniazid co-treated with Rifampin co-treated with Pyrazinamide co-treated with Ethambutol] results in increased lipid oxidation] which results in increased abundance of Malondialdehyde, in Liver (PMID 36878459)
- [[Isoniazid co-treated with Rifampin co-treated with Pyrazinamide co-treated with Ethambutol] results in increased lipid oxidation] which results in increased abundance of Malondialdehyde, in Hepatocytes, Cell Line (PMID 36878459)
- [Rifampin co-treated with Vitamin E] results in increased membrane lipid catabolic process (PMID 20305954)
- [Rifampin metabolite results in decreased activity of ABCB1A protein] which affects membrane organization, in Blood-Brain Barrier, Cell Line (PMID 23685082)
- [Isoniazid co-treated with Rifampin co-treated with Pyrazinamide co-treated with Ethambutol] results in increased necrotic cell death, in Liver (PMID 36878459)
- Rifampin results in increased necrotic cell death, in Hepatocytes (PMID 35544702)
- tanshinone inhibits the reaction [Rifampin results in increased necrotic cell death], in Hepatocytes (PMID 35544702)
- [Isoniazid co-treated with Rifampin co-treated with Ethambutol co-treated with Pyrazinamide] results in increased negative regulation of mitotic cell cycle, in Testis, Spermatogonia (PMID 27919644)
- [Methionine co-treated with Thiamine co-treated with Niacinamide co-treated with alpha-Tocopherol co-treated with Zinc] inhibits the reaction [[Isoniazid co-treated with Rifampin co-treated with Ethambutol co-treated with Pyrazinamide] results in decreased negative regulation of mitotic cell cycle], in Testis, Spermatogonia (PMID 27919644)
- Rifampin inhibits the reaction [Trinitrobenzenesulfonic Acid results in increased neutrophil migration], in Colon (PMID 24101390)
- Rifampin inhibits the reaction [Trinitrobenzenesulfonic Acid results in increased neutrophil migration], in Ileum (PMID 24101390)
- Rifampin results in decreased organic anion transport, in Liver, Bile (PMID 25297453)
- [Rifampin results in decreased organic anion transport] which results in decreased transport of ginsenoside Re, in Liver, Bile (PMID 25297453)
- [[Rifampin results in decreased organic anion transport] which results in decreased transport of ginsenoside Re] which results in increased renal tubular secretion, in Kidney, Urine (PMID 25297453)
- [Rifampin results in decreased organic anion transport] which results in decreased transport of ginsenoside Rg1, in Liver, Bile (PMID 25297453)
- [[Rifampin results in decreased organic anion transport] which results in decreased transport of ginsenoside Rg1] which results in increased renal tubular secretion, in Kidney, Urine (PMID 25297453)
- [Rifampin results in decreased organic anion transport] which results in decreased transport of notoginsenoside R1, in Liver, Bile (PMID 25297453)
- [[Rifampin results in decreased organic anion transport] which results in decreased transport of notoginsenoside R1] which results in increased renal tubular secretion, in Kidney, Urine (PMID 25297453)
- Rifampin inhibits the reaction [Rotenone results in increased positive regulation of apoptotic process], in PC12 Cells (PMID 28132806)
- UBE2I affects the reaction [Rifampin inhibits the reaction [Rotenone results in increased positive regulation of apoptotic process]], in PC12 Cells (PMID 28132806)
- Rifampin inhibits the reaction [Cyclosporine results in increased positive regulation of cell death], in Kidney Tubules, Cell Line (PMID 24502637)
- Rifampin results in increased positive regulation of protein sumoylation, in PC12 Cells (PMID 28132806)
- UBE2I affects the reaction [Rifampin results in increased positive regulation of protein sumoylation], in PC12 Cells (PMID 28132806)
- erastin promotes the reaction [[[Isoniazid co-treated with Rifampin co-treated with Pyrazinamide co-treated with Ethambutol] affects reactive oxygen species metabolic process] which results in increased abundance of Reactive Oxygen Species], in Hepatocytes, Cell Line, Intracellular Space (PMID 36878459)
- ferrostatin-1 inhibits the reaction [[[Isoniazid co-treated with Rifampin co-treated with Pyrazinamide co-treated with Ethambutol] affects reactive oxygen species metabolic process] which results in increased abundance of Reactive Oxygen Species], in Hepatocytes, Cell Line, Intracellular Space (PMID 36878459)
- [Isoniazid co-treated with Rifampin co-treated with Pyrazinamide co-treated with Ethambutol] affects reactive oxygen species metabolic process, in Hepatocytes, Cell Line, Intracellular Space (PMID 36878459)
- [[Isoniazid co-treated with Rifampin co-treated with Pyrazinamide co-treated with Ethambutol] affects reactive oxygen species metabolic process] which results in increased abundance of Reactive Oxygen Species, in Hepatocytes, Cell Line, Intracellular Space (PMID 36878459)
- erastin promotes the reaction [[Isoniazid co-treated with Rifampin co-treated with Pyrazinamide co-treated with Ethambutol] affects regulation of mitochondrial membrane potential], in Hepatocytes, Cell Line, Mitochondria (PMID 36878459)
- ferrostatin-1 inhibits the reaction [[Isoniazid co-treated with Rifampin co-treated with Pyrazinamide co-treated with Ethambutol] affects regulation of mitochondrial membrane potential], in Hepatocytes, Cell Line, Mitochondria (PMID 36878459)
- [Isoniazid co-treated with Rifampin co-treated with Pyrazinamide co-treated with Ethambutol] affects regulation of mitochondrial membrane potential, in Hepatocytes, Cell Line, Mitochondria (PMID 36878459)
- [Isoniazid co-treated with Rifampin co-treated with Ethambutol co-treated with Pyrazinamide] results in decreased spermatogenesis, in Testis, Spermatocytes (PMID 27919644)
- [Methionine co-treated with Thiamine co-treated with Niacinamide co-treated with alpha-Tocopherol co-treated with Zinc] inhibits the reaction [[Isoniazid co-treated with Rifampin co-treated with Ethambutol co-treated with Pyrazinamide] results in decreased spermatogenesis], in Testis, Spermatocytes (PMID 27919644)
- Methionine inhibits the reaction [[Isoniazid co-treated with Rifampin co-treated with Ethambutol co-treated with Pyrazinamide] results in decreased spermatogenesis], in Testis, Spermatocytes (PMID 27919644)
- Rifampin inhibits the reaction [Trinitrobenzenesulfonic Acid results in increased superoxide anion generation], in Colon (PMID 24101390)
- Rifampin inhibits the reaction [Trinitrobenzenesulfonic Acid results in increased superoxide anion generation], in Ileum (PMID 24101390)
- erastin promotes the reaction [[Isoniazid co-treated with Rifampin co-treated with Pyrazinamide co-treated with Ethambutol] results in decreased superoxide dismutase activity], in Hepatocytes, Cell Line (PMID 36878459)
- ferrostatin-1 inhibits the reaction [[Isoniazid co-treated with Rifampin co-treated with Pyrazinamide co-treated with Ethambutol] results in decreased superoxide dismutase activity], in Hepatocytes, Cell Line (PMID 36878459)
- HIF1A protein affects the reaction [[Isoniazid co-treated with Rifampin co-treated with Pyrazinamide co-treated with Ethambutol] results in decreased superoxide dismutase activity], in Hepatocytes, Cell Line (PMID 36878459)
- [Isoniazid co-treated with Rifampin co-treated with Ethambutol co-treated with Pyrazinamide] results in decreased superoxide dismutase activity, in Testis (PMID 27919644)
- [Isoniazid co-treated with Rifampin co-treated with Pyrazinamide co-treated with Ethambutol] results in decreased superoxide dismutase activity, in Hepatocytes, Cell Line (PMID 36878459)
- [Isoniazid co-treated with Rifampin co-treated with Pyrazinamide co-treated with Ethambutol] results in decreased superoxide dismutase activity, in Liver (PMID 36878459)
- [Methionine co-treated with Thiamine co-treated with Niacinamide co-treated with alpha-Tocopherol co-treated with Zinc] inhibits the reaction [[Isoniazid co-treated with Rifampin co-treated with Ethambutol co-treated with Pyrazinamide] results in decreased superoxide dismutase activity], in Testis (PMID 27919644)
- Methionine inhibits the reaction [[Isoniazid co-treated with Rifampin co-treated with Ethambutol co-treated with Pyrazinamide] results in decreased superoxide dismutase activity], in Testis (PMID 27919644)
- [Rifampin metabolite results in decreased activity of ABCB1A protein] which affects xenobiotic metabolic process, in Blood-Brain Barrier, Cell Line (PMID 23685082)
- Rifampin results in increased xenobiotic metabolic process, in Microsomes, Liver (PMID 29162470)
